Pathway: S-adenosyl-L-methionine biosynthesis
Organism: Lacticaseibacillus paracasei (strain ATCC 334 / BCRC 17002 / CCUG 31169 / CIP 107868 / KCTC 3260 / NRRL B-441) (Lactobacillus paracasei)

Class: Amino-acid biosynthesis

Sub-pathway: S-adenosyl-L-methionine from L-methionine
Step 1 of 1: S-adenosylmethionine synthase, gene metK (LSEI_0877), UniProt Q03AU4, EC 2.5.1.6
  L-methionine + ATP + H2O = S-adenosyl-L-methionine + phosphate + diphosphate [RHEA:21080]
  Cofactors: Mg(2+), K(+)
  Location: Cytoplasm
  Evidence for the pathway: by sequence model
